A drug

[Properties]
Formula: C51H43N13O12S6
Exact mass: 1221.1478
Mol weight: 1222.37
Source: Streptomyces actuosus 40037

[Efficacy]
Antibiotic, Growth stimulant (veterinary)

[Targets]
50S ribosomal subunit

[Pathways of the targets]
Ribosome (ko03010)

The drug described above: Nosiheptide (USAN/INN)
KEGG drug D02392

[Comment]
Thiopeptide antibiotic
Same as: C12053

[Cross-references]
CAS: 56377-79-8
PubChem: 7849451
LigandBox: D02392
NIKKAJI: J201.472F
